Test_pathway (PW122349)

Organism: Homo sapiens
Category: Metabolic

Compounds and other labels in the diagram:
	 3,5,7,9,11,13,15-Heptaoxo-hexadecanoyl-[acp]; 7,9,12-Octaketide intermediate 1